MNXR156792: Glycol exchange

Reaction: Glycol [side 1] = Glycol [side 2]
Mass and charge balanced. Transport between compartments.
Compounds:
- Glycol (MNXM1093065; biggM:glycol)

The same reaction in each source database:
- BiGG EX_glycol_e (Glycol exchange): Glycol [model boundary] = Glycol [extracellular]
- BiGG GLYCOLtex (Glycol transport difusion): Glycol [periplasm] = Glycol [extracellular]
